Organism: Solibacter usitatus (strain Ellin6076)

Sub-pathway: L-seryl-tRNA(Sec) from L-serine and tRNA(Sec)
Step 1 of 1: Serine--tRNA ligase, gene serS (Acid_2483), UniProt Q024V4, EC 6.1.1.11
  tRNA(Ser) + L-serine + ATP = L-seryl-tRNA(Ser) + AMP + diphosphate + H(+) [RHEA:12292]
  tRNA(Sec) + L-serine + ATP = L-seryl-tRNA(Sec) + AMP + diphosphate + H(+) [RHEA:42580]
  Location: Cytoplasm
  Evidence for the pathway: by sequence model

Pathway: selenocysteinyl-tRNA(Sec) biosynthesis (aminoacyl-trna biosynthesis) in Solibacter usitatus (strain Ellin6076).
